SGK2: pathway-derived functional interactions
Reactome functional interaction network. Organism: Homo sapiens.

SGK2 acts on [catalysis] RPS27A, SCNN1A, SCNN1B, SCNN1D, SCNN1G, UBA52, UBB, UBC.
SGK2 is acted on by [activation] WNK1, WNK2, WNK3, WNK4.
SGK2 is functionally linked, without direction, to [same complex] NEDD4L, RAF1, TSC22D3, WWP1.